TRIM41 (tripartite motif containing 41)
Homo sapiens, UbiBrowser, known E3 ligase substrates

E3 family: RING

Substrates (5):
- BCL10 (BCL10 immune signaling adaptor): TRIM41 is required to innate antiviral response by polyubiquitinating BCL10 and recruiting NEMO; PMID 33640899
- CGAS (cyclic GMP-AMP synthase): We report that an E3 ubiquitin ligase, RING finger protein that interacts with C kinase (RINCK, also known as tripartite motif protein 41, TRIM41), is critical for cGAS activation by mediating the monoubiquitination of cGAS.; PMID 29760876
- PRKCB (protein kinase C beta): RINCK induces the ubiquitination of PKC both in vitro and in cells; PMID 17893151
- PRKCE (protein kinase C epsilon): PMID 17893151
- ZSCAN21 (zinc finger and SCAN domain containing 21): Our data show that ZSCAN21 stimulates SNCA transcription in neuronal cells and that TRIM41 is an E3 ubiquitin ligase for ZSCAN21; PMID 30485814
